TEAD1
Organism: Homo sapiens

Complexes listed under this subunit:
TEAD1 x3 [PDB; PDB:4z8e, PDB:8q68, PDB:9gax, PDB:8s6y, PDB:6im5, PDB:7zjp, PDB:7cmm]